MNXR164064: rhamnogalacturonan I rhamnosyltransferase

Reaction: UDP + alpha-L-rhamnoside = UDP-beta-L-rhamnose + alpha-D-galacturonate-[rhamnogalacturonan I oligosaccharide]
Not balanced or not checked.
Compounds:
- UDP (MNXM1102128; chebi:58223), C9H11N2O12P2, charge -3, SMILES O=C1C=CN([C@@H]2O[C@H](COP(=O)([O-])OP(=O)([O-])[O-])[C@@H](O)[C@H]2O)C(=O)N1
- alpha-L-rhamnoside (MNXM735758; chebi:27848), C6H11O5*, charge 0, SMILES [*]O[C@@H]1O[C@@H](C)[C@H](O)[C@@H](O)[C@H]1O
- UDP-beta-L-rhamnose (MNXM1104675; chebi:83836), C15H22N2O16P2, charge -2, SMILES C[C@@H]1O[C@H](OP(=O)([O-])OP(=O)([O-])OC[C@H]2O[C@@H](N3C=CC(=O)NC3=O)[C@H](O)[C@@H]2O)[C@H](O)[C@H](O)[C@H]1O
- alpha-D-galacturonate-[rhamnogalacturonan I oligosaccharide] (MNXM8493; metacycM:D-galacturonate-rhamnogalacturonan), C6H8O7*, charge -1, SMILES [*]O[C@H]1O[C@H](C(=O)[O-])[C@H](O)[C@H](O)[C@H]1O
EC numbers: 2.4.1.351 (rhamnogalacturonan I rhamnosyltransferase)

The same reaction in each source database:
- MetaCyc RXN-18750: UDP-beta-L-rhamnose + alpha-D-galacturonate-[rhamnogalacturonan I oligosaccharide] => UDP + alpha-L-rhamnose-[rhamnogalacturonan I oligosaccharide]
